5-methyltetrahydrofolate corrinoid/iron sulfur protein methyltransferase
KEGG ortholog K15023
Symbol: acsE
EC: 2.1.1.258

## Reactions catalysed
* 5-Methyltetrahydrofolate + Co(I) corrinoid protein + H+ <=> Methyl-Co(III) corrinoid protein + Tetrahydrofolate (R02289)
* Tetrahydrofolate + Acetyl-CoA <=> 5-Methyltetrahydrofolate + CoA + CO (R10243)

## Pathways
* Carbon fixation pathways in prokaryotes (map00720)
* Metabolic pathways (map01100)
* Microbial metabolism in diverse environments (map01120)
* Carbon metabolism (map01200)

## Modules
* Reductive acetyl-CoA pathway (Wood-Ljungdahl pathway) (M00377)

## Functional classification
* Enzymes > 2. Transferases > 2.1  Transferring one-carbon groups > 2.1.1  Methyltransferases > 2.1.1.258  5-methyltetrahydrofolate---corrinoid/iron-sulfur protein Co-methyltransferase

## References
* Roberts DL et al. The reductive acetyl coenzyme A pathway: sequence and heterologous expression of active methyltetrahydrofolate:corrinoid/iron-sulfur protein methyltransferase from Clostridium thermoaceticum. J Bacteriol 176:6127-30 (1994) PMID:7928975
* Pierce E et al. The complete genome sequence of Moorella thermoacetica (f. Clostridium thermoaceticum). Environ Microbiol 10:2550-73 (2008) doi:10.1111/j.1462-2920.2008.01679.x
